A biochemical reaction

Equation:
L-Galactono-1,4-lactone + 2 Ferricytochrome c <=> Ascorbate + 2 Ferrocytochrome c + 2 H+

Compounds:
* Ascorbate (C00072, C6H8O6)
* H+ (C00080, H)
* Ferricytochrome c (C00125, C42H44FeN8O8S2R4)
* Ferrocytochrome c (C00126, C42H44FeN8O8S2R4)
* L-Galactono-1,4-lactone (C01115, C6H10O6)

Substrate-product pairs:
* Ferricytochrome c / Ferrocytochrome c (RC00016)
* Ascorbate / L-Galactono-1,4-lactone (RC00195)

Pathways:
* Ascorbate and aldarate metabolism (map00053)
* Metabolic pathways (map01100)
* Biosynthesis of secondary metabolites (map01110)
* Biosynthesis of cofactors (map01240)

Modules:
* Ascorbate biosynthesis, plants, fructose-6P => ascorbate (M00114)

Name of this reaction: L-galactono-1,4-lactone:ferricytochrome-c oxidoreductase
KEGG reaction R00640

Enzymes:
* L-galactonolactone dehydrogenase (EC 1.3.2.3)

Orthologs:
* L-galactono-1,4-lactone dehydrogenase (GLDH, K00225): Arabidopsis GLDH

Comment:
* the first step of two-step reaction (see R12144, R00640+R07679)

Cross-references:
* RHEA: 32370
